A lipid-related gene of Mus musculus (LIPID MAPS Proteome Database).

Similarity: Belongs to the short-chain dehydrogenases/reductases (SDR) family.
GO function: retinol dehydrogenase activity (IDA)
GO process: 9-cis-retinoic acid biosynthetic process (IDA); oxidation-reduction process (IDA)
Domains: Glucose/ribitol dehydrogenase; NAD(P)-binding domain; Short-chain dehydrogenase/reductase SDR; Short-chain dehydrogenase/reductase, conserved site

Together, these records describe Rdh9, retinol dehydrogenase 9 (Mus musculus).